Organism: Homo sapiens

Regulation collected from pathway and interaction resources:
- GNAS (Neuroendocrine secretory protein 55) acts on [this gene product] [CellTalkDB, Cellinker, Fantom5, HINT, HPRD, Ramilowski2015, connectomeDB2020, iTALK; PMID 1908089, 32193322, 32371397, 32732395, 35217653, 37001505, 37549266]
- GNAS (Protein ALEX) acts on [this gene product] [CellTalkDB, Cellinker, Fantom5, HINT, HPRD, Ramilowski2015, connectomeDB2020, iTALK; PMID 1908089, 32193322, 32371397, 32732395, 35217653, 37001505, 37549266]
- GNAS (Guanine nucleotide-binding protein G(s) subunit alpha isoforms short) acts on [this gene product] [CellTalkDB, Cellinker, Fantom5, HINT, HPRD, Ramilowski2015, connectomeDB2020, iTALK; PMID 1908089, 32193322, 32371397, 32732395, 35217653, 37001505, 37549266]
- GNAS (Guanine nucleotide-binding protein G(s) subunit alpha isoforms XLas) acts on [this gene product] [CellTalkDB, Cellinker, Fantom5, HINT, HPRD, Ramilowski2015, connectomeDB2020, iTALK; PMID 1908089, 32193322, 32371397, 32732395, 35217653, 37001505, 37549266]
- GCG (Pro-glucagon) activates [this gene product] [CellCall, CellChatDB, CellPhoneDB, CellTalkDB, Fantom5, Guide2Pharma, HINT, HPMR, HPRD, KEGG, Ramilowski2015, SIGNOR, STRING, Wang, connectomeDB2020, iTALK, scConnect; PMID 12529935, 4305077, 8382034, 32193322, 22863277]
- Signalling regulators without a cited paper, each activates [this gene product]: ZGLP1 [KEGG]
- ECD (Protein ecdysoneless homolog) represses transcription of [this gene product] [TRRUST; PMID 22908259]
- MLXIPL (Carbohydrate-responsive element-binding protein) induces transcription of [this gene product] [ExTRI, NTNU.Curated; PMID 22198437]
- Small molecules without a cited paper, each acts on [this gene product]: 135410875, 60953 [CancerDrugsDB]

Intercellular roles and location: adhesion, cell adhesion, cell surface, extracellular, plasma membrane, plasma membrane transmembrane, receptor, transmembrane
SIGNOR pathways: GPCR_HCC

Target: GCGR
Identifier: P47871
Protein name: Glucagon receptor